Pathway: 1-deoxy-D-xylulose 5-phosphate biosynthesis
Organism: Capsicum annuum (Capsicum pepper)

Class: Metabolic intermediate biosynthesis

Sub-pathway: 1-deoxy-D-xylulose 5-phosphate from D-glyceraldehyde 3-phosphate and pyruvate
Step 1 of 1: Probable 1-deoxy-D-xylulose-5-phosphate synthase, chloroplastic, gene TKT2, UniProt O78328, EC 2.2.1.7
  D-glyceraldehyde 3-phosphate + pyruvate + H(+) = 1-deoxy-D-xylulose 5-phosphate + CO2 [RHEA:12605]
  Cofactors: Mg(2+), thiamine diphosphate
  Location: Plastid, chloroplast
